# Robinetin
KEGG compound C10177
Also called: 5-Deoxymyricetin

Properties:
Formula: C15H10O7
Exact mass: 302.0427
Mol weight: 302.23

Classification:
Lipids > PK  Polyketides > PK12 Flavonoids > PK1211 Flavones and Flavonols
Phytochemical compounds > Flavonoids > Flavonoids > Flavonols

Cross-references:
CAS: 490-31-3
PubChem: 12363
ChEBI: 8876
LIPIDMAPS: LMPK12111577
KNApSAcK: C00001092
PDB-CCD: LKR[PDBj]
J-GLOBAL: J1.551B
